Organism: Clonostachys rogersoniana
Core enzymes: NRPS

Genes, in cluster order
- verB (AQZ42168.1; 537 aa, -): cytochrome P450 monooxygenase VerB
- verZ (AQZ42167.1; 521 aa, -): transcription factor VerZ
- verG (AQZ42166.1; 239 aa, +): glutathione S-transferase VerG
- verJ (AQZ42165.1; 383 aa, +): dipeptidase VerJ
- verK (AQZ42164.1; 272 aa, -): gamma-glutamyl cyclotransferase VerK
- verP (AQZ42163.1; 2215 aa, -): nonribosomal peptide synthetase VerP
- verC (AQZ42162.1; 503 aa, +): cytochrome P450 monooxygenase VerC
- verI (AQZ42161.1; 451 aa, -): aminotransferase VerI
- verN (AQZ42160.1; 287 aa, +): methyltransferase VerN
- verM (AQZ42159.1; 407 aa, -): methyltransferase VerM
- verL (AQZ42158.1; 544 aa, -): cytochrome P450 monooxygenase VerL
- verT (AQZ42157.1; 327 aa, +): thioredoxin reductase VerT
- verA (AQZ42156.1; 1261 aa, -): ABC transporter VerA

References: PMID 28376389, doi:10.1016/j.fgb.2017.03.007

The cluster makes 11'-deoxyverticillin A (FunBGCs FBGC00396).